A lipid-related gene of Caenorhabditis elegans (LIPID MAPS Proteome Database).

GO function: transferase activity, transferring glycosyl groups (IEA)
Domains: Glycosyltransferase 2-like; Nucleotide-diphospho-sugar transferases

This is dpm-1, Protein DPM-1 (Caenorhabditis elegans).